COCH (coagulation factor C homolog, cochlin (Limulus polyphemus))
Signalling relations curated in SPIKE. Organism: Homo sapiens.

- Upstream: MYC activates (+) COCH by transcription regulation. MYC putative target genes [Zeller 2006, PMID 17093053]
- Interacts with: COL4A1 [PMID 19013156]; COL1A1 [PMID 19013156]; COL2A1 [PMID 19013156]